Pathway figure: Glucose is metabolized by the hexosamine biosynthetic pathway to facilitate protein O-GlcNAcylation
Paper: Retinal Protein O-GlcNAcylation and the Ocular Renin-Angiotensin System: Signaling Cross-Roads in Diabetic Retinopathy. Sadie K. Dierschke, et al. Curr Diabetes Rev. ;18(2):9-23. PMC8272735, F3
Text mining of the figure suggests these Mus musculus genes: oh, Ogt, Oga

Caption: In addition to glucose, the synthesis of uridine diphosphate-N-acetylglucosamine (UDP-GlcNAc) requires input from major metabolic pathways, including amino acid (blue), fatty acid (red), and nucleotide (green) metabolism. The first and rate-limiting step in this nutrient sensitive pathway involves the isomerization of fructose-6-phosphate to produce glucosamine-6-phosphate and is catalyzed by the enzyme glutamin-fructose-6-phosphate amidotransferase (GFAT). Alternatively, glucosamine enters the pathway downstream of this rate-limiting step. Protein O-GlcNAcylation involves the enzymatic O-linked addition of the GlcNAc moiety via the Ser/Thr hydroxyl side chain of a nucleocytoplasmic protein (shown as ribbon diagram) and is catalyzed by the enzyme O-GlcNAc transferase (OGT). The enzyme O-GlcNAcase (OGA) catalyzes the removal of the O-GlcNAc modification.
